Ortholog: sarcolipin
KEGG ortholog K22642
Symbol: SLN

## Pathways
* Calcium signaling pathway (map04020)

## Functional classification
* KEGG Orthology (KO) > Brite Hierarchies > Protein families: signaling and cellular processes > Transporters
* Transporters > Other transporters > Pores ion channels

## Genes in model organisms
* Homo sapiens (human): SLN
* Mus musculus (house mouse): Sln
* Rattus norvegicus (rat): Sln
* Danio rerio (zebrafish): sln

## Cross-references
* TC: 1.A.50.2

## References
* Odermatt A et al. Characterization of the gene encoding human sarcolipin (SLN), a proteolipid associated with SERCA1: absence of structural mutations in five patients with Brody disease. Genomics 45:541-53 (1997) PMID:9367679
